Lapatinib Predicted Metabolism Pathway (PW176550)

Organism: Homo sapiens
Category: Metabolic

Description
Metabolites of Lapatinib are predicted with biotransformer.

Proteins
Cytochrome P450 3A4 (CYP3A4, P08684)

Compounds and other labels in the diagram
Lapatinib; Liver

References
PMID 35536252